A pathway curated in 27 organisms.

Members:
- Phosphate propanoyltransferase (EC 2.3.1.222), 22 proteins: propanoyl-CoA + phosphate = propanoyl phosphate + CoA
- Propionate kinase (EC 2.7.2.15), 9 proteins: propanoate + ATP = propanoyl phosphate + ADP
- Bacterial microcompartment shell protein PduA, 3 proteins
- Bacterial microcompartment shell protein PduB, 3 proteins
- Bacterial microcompartment shell protein PduU, 3 proteins
- Propanediol dehydratase large subunit (EC 4.2.1.28), 2 proteins: propane-1,2-diol = propanal + H2O
- Propanediol dehydratase medium subunit (EC 4.2.1.28), 2 proteins: propane-1,2-diol = propanal + H2O
- Propanediol dehydratase small subunit (EC 4.2.1.28), 2 proteins: propane-1,2-diol = propanal + H2O
- Propanediol dehydratase-reactivating factor large subunit, 2 proteins: ATP + H2O = ADP + phosphate + H(+)
- Propanediol dehydratase-reactivating factor small subunit, 2 proteins: ATP + H2O = ADP + phosphate + H(+)
- Bacterial microcompartment shell protein PduJ, 2 proteins
- Bacterial microcompartment shell protein PduK, 2 proteins
- Bacterial microcompartment assembly protein PduM, 2 proteins
- Bacterial microcompartment shell vertex protein PduN, 2 proteins
- Propanal dehydrogenase (CoA-propanoylating) (EC 1.2.1.87), 2 proteins: propanal + NAD(+) + CoA = propanoyl-CoA + NADH + H(+)
- 1-propanol dehydrogenase PduQ (EC 1.1.-.-), 2 proteins: 1-propanol + NAD(+) = propanal + NADH + H(+)
- Cobalamin reductase PduS, 2 proteins
- Bacterial microcompartment shell protein PduT, 2 proteins
- Propanediol utilization protein PduV, 2 proteins
- L-threonine kinase (EC 2.7.1.177), 2 proteins: L-threonine + ATP = O-phospho-L-threonine + ADP + H(+)
- Corrinoid adenosyltransferase PduO, 1 protein: cob(I)alamin-[corrinoid adenosyltransferase] + ATP = apo-[corrinoid adenosyltransferase] + adenosylcob(III)alamin + triphosphate
- Corrinoid adenosyltransferase PduO (EC 2.5.1.-), 1 protein: cob(I)alamin-[corrinoid adenosyltransferase] + ATP = apo-[corrinoid adenosyltransferase] + adenosylcob(III)alamin + triphosphate
- Propionate kinase PduW (EC 2.7.2.15), 1 protein: propanoate + ATP = propanoyl phosphate + ADP
Regulators:
- Regulatory protein PocR, 1 protein

Pathway: 1,2-propanediol degradation (polyol metabolism).
